unm_tl205 (ZFIN:ZDB-GENE-070117-347)
Organism: Danio rerio
Type: Gene Ontology causal activity model

Annotated activities:
- ZDB-GENE-070117-347 acts causally upstream of or within chondrocyte development [PMID 9007254]